SynGO synapse annotation of Filip1
Organism: Mus musculus
Type: Gene Ontology causal activity model
Rationale: This paper shows that FILIP deletion leads to a shorter spine length in the piriform cortex and that exogenous FILIP results in an elongated spine length in hippocampal neurons. 23/3/2017 Pim - The effect of FILIP1 on spine morphology has effects on synaptic transmission as shown in Fig.8. Experimental description: from M&M: "mice were maintained in the animal room at the Division of Laboratory Animal Resources, University of Fukui and Hyogo College of Medicine." And, "The conditional knockdown vector for FILIP was constructed using the Tol2 transposon-mediated technique39. The target nucleotide was bp 1433-1453 of the mouse FILIP cDNA (GenBank accession number: BC131965.1). " 28/3/2017 Pim - Authors show effect of loss of mouse FILIP in Fig.2 and Fig.7. Effect of overexpression of rat FILIP in mouse neurons is shown in Fig.3. Fig.7 shows a mix of mouse FILIP KO neurons and comaring effects between rat FILIP transfected and rat FILIP untransfected neurons in a mouse FILIP KO background. - Based on all this data I approve of annotation against mouse FILIP. Rat FILIP would also have been permissable.
Gene products: Filip1

Annotated activities:
1. activity of Filip1 [PMID 25220605]
   part of: modification of postsynaptic structure (occurs in glutamatergic synapse (part of cerebral cortex)) [PMID 25220605]